# conserved hypothetical protein (PA2831)

Organism: Pseudomonas aeruginosa PAO1
Location: Cytoplasmic
General function: proteolysis
Specific function: metallocarboxypeptidase activity, zinc ion binding

## Gene Ontology
Function: metallocarboxypeptidase activity; zinc ion binding
Process: proteolysis